Organism: Homo sapiens

Receptors in cell-cell communication lists:
1. TNFRSF14 (Tumor necrosis factor receptor superfamily member 14): listed by LRdb; PMID 21959263

Ligand: BY55